Pathway: 3-deoxy-D-manno-octulosonate biosynthesis
Organism: Vibrio cholerae serotype O1 (strain ATCC 39541 / Classical Ogawa 395 / O395)

Class: Carbohydrate biosynthesis

Sub-pathway: 3-deoxy-D-manno-octulosonate from D-ribulose 5-phosphate
Step 2 of 3: 2-dehydro-3-deoxyphosphooctonate aldolase, gene kdsA (VC0395_A1752), UniProt A5F692, EC 2.5.1.55
  D-arabinose 5-phosphate + phosphoenolpyruvate + H2O = 3-deoxy-alpha-D-manno-2-octulosonate-8-phosphate + phosphate [RHEA:14053]
  Location: Cytoplasm
  Evidence for the pathway: by sequence model
